RHEA:74611: UDP-N-acetyl-alpha-D-glucosamine(out) + UDP-alpha-D-galactose(in) = UDP-N-acetyl-alpha-D-glucosamine(in) + UDP-alpha-D-galactose(out)

Participants:
- UDP-N-acetyl-alpha-D-glucosamine [UDP-N-acetyl-α-D-glucosamine(2−)] (outside): CHEBI:57705; formula C17H25N3O17P2, charge -2; SMILES CC(=O)N[C@H]1[C@@H](OP(=O)([O-])OP(=O)([O-])OC[C@H]2O[C@@H](n3ccc(=O)[nH]c3=O)[C@H](O)[C@@H]2O)O[C@H](CO)[C@@H](O)[C@@H]1O
- UDP-alpha-D-galactose [UDP-α-D-galactose(2−)] (inside): CHEBI:66914; formula C15H22N2O17P2, charge -2; SMILES O=c1ccn([C@@H]2O[C@H](COP(=O)([O-])OP(=O)([O-])O[C@H]3O[C@H](CO)[C@H](O)[C@H](O)[C@H]3O)[C@@H](O)[C@H]2O)c(=O)[nH]1
- UDP-N-acetyl-alpha-D-glucosamine [UDP-N-acetyl-α-D-glucosamine(2−)] (inside): CHEBI:57705; formula C17H25N3O17P2, charge -2; SMILES CC(=O)N[C@H]1[C@@H](OP(=O)([O-])OP(=O)([O-])OC[C@H]2O[C@@H](n3ccc(=O)[nH]c3=O)[C@H](O)[C@@H]2O)O[C@H](CO)[C@@H](O)[C@@H]1O
- UDP-alpha-D-galactose [UDP-α-D-galactose(2−)] (outside): CHEBI:66914; formula C15H22N2O17P2, charge -2; SMILES O=c1ccn([C@@H]2O[C@H](COP(=O)([O-])OP(=O)([O-])O[C@H]3O[C@H](CO)[C@H](O)[C@H](O)[C@H]3O)[C@@H](O)[C@H]2O)c(=O)[nH]1
Reaction SMILES (left to right): CC(=O)N[C@H]1[C@@H](OP(=O)([O-])OP(=O)([O-])OC[C@H]2O[C@@H](N3C=CC(=O)NC3=O)[C@H](O)[C@@H]2O)O[C@H](CO)[C@@H](O)[C@@H]1O.O=C1C=CN([C@@H]2O[C@H](COP(=O)([O-])OP(=O)([O-])O[C@H]3O[C@H](CO)[C@H](O)[C@H](O)[C@H]3O)[C@@H](O)[C@H]2O)C(=O)N1>>CC(=O)N[C@H]1[C@@H](OP(=O)([O-])OP(=O)([O-])OC[C@H]2O[C@@H](N3C=CC(=O)NC3=O)[C@H](O)[C@@H]2O)O[C@H](CO)[C@@H](O)[C@@H]1O.O=C1C=CN([C@@H]2O[C@H](COP(=O)([O-])OP(=O)([O-])O[C@H]3O[C@H](CO)[C@H](O)[C@H](O)[C@H]3O)[C@@H](O)[C@H]2O)C(=O)N1
Status: approved, transport across a membrane, chemically balanced.

Enzymes curated in Swiss-Prot (4 proteins, 4 organisms):
- Homo sapiens (Human): SLC35A2, UDP-galactose translocator (P78381; experimental; PMID:12682060)
- Bos taurus (Bovine): SLC35A2, UDP-galactose translocator (Q58DA6; by similarity)
- Canis lupus familiaris (Dog) (Canis familiaris): SLC35A2, UDP-galactose translocator (Q8WMS0; by similarity)
- Mus musculus (Mouse): Slc35a2, UDP-galactose translocator (Q9R0M8; by similarity)

Literature: PMID:12682060
